Automatic matches of the figure's words to Homo sapiens gene names (unchecked): PPARGC1A, PRKAA2, PRKAG3, PRKAG1, PRKAA1, PRKAG2, SIRT1, MFAP1, PRKAB1, PRKAB2

Caption: The SIRT1-AMPK metabolic control network. Conditions of perceived energy deprivation, such as fasting, calorie restriction (CR), and exercise, increase the AMP/ATP ratio and activate AMP-activated protein kinase (AMPK). Energy deprivation also increases nicotinamide adenine dinucleotide (NAD+) levels and activates the NAD+-dependent deacetylase activity of SIRT1. Activated AMPK and SIRT1 converge by activating peroxisome proliferator-activated receptor gamma coactivator 1 alpha (PGC-1α) via phosphorylation and deacetylation, respectively, to induce mitochondrial biogenesis and fatty acid oxidation. Cross talk in this pathway occurs because AMPK activity increases NAD+, and SIRT1 also activates AMPK.
Paper: Mammalian Sirtuins: Biological Insights and Disease Relevance. Marcia C. Haigis, et al. Annu Rev Pathol. ;5:253-295. PMC2866163, F4
Pathway figure: SIRT1-AMPK metabolic control network
